Ortholog: two-component system, OmpR family, sensor histidine kinase VanS
KEGG ortholog K18350
Symbol: vanSC, vanSE, vanSG
EC: 2.7.13.3

Pathways
  Vancomycin resistance (map01502)
  Two-component system (map02020)

Modules
  Vancomycin resistance, D-Ala-D-Ser type (M00652)

Functional classification
  KEGG Orthology (KO) > Brite Hierarchies > Protein families: metabolism > Protein kinases
  KEGG Orthology (KO) > Brite Hierarchies > Protein families: signaling and cellular processes > Two-component system
  KEGG Orthology (KO) > Brite Hierarchies > Protein families: signaling and cellular processes > Antimicrobial resistance genes
  Enzymes > 2. Transferases > 2.7  Transferring phosphorus-containing groups > 2.7.13  Protein-histidine kinases > 2.7.13.3  histidine kinase
  Protein kinases > Histidine kinases > OmpR family
  Two-component system > OmpR family > VanS-VanR (VanE type vancomycin resistance)
  Antimicrobial resistance genes > Gene sets > Vancomycin resistance modules > Vancomycin resistance, D-Ala-D-Ser type

Cross-references
  COG: COG0642
  GO: 0000155

References
  Hong HJ et al. Vancomycin resistance VanS/VanR two-component systems. Adv Exp Med Biol 631:200-13 (2008) doi:10.1007/978-0-387-78885-2_14
